HAT1: pathway-derived functional interactions
Reactome functional interaction network. Organism: Homo sapiens.

HAT1 acts on [catalysis] H4C1.
HAT1 is functionally linked, without direction, to [same complex] RBBP7.